Edaravone
Mus musculus, Comparative Toxicogenomics Database, MeSH D000077553

Edaravone results in increased expression of mRNA:
- Hmox1 (PMID 25422538)

Edaravone results in increased expression of protein:
- Hmox1 (PMID 25422538)

Edaravone results in decreased activity of protein:
- Map3k5 (PMID 15824197)

Edaravone results in decreased phosphorylation of protein:
- Mapk8 (PMID 15824197)

Edaravone affects the localization of protein:
- Nfe2l2 (PMID 25422538)

Edaravone results in decreased expression of mRNA:
- Nppa (PMID 15824197)

Interactions in context:
- Edaravone inhibits the reaction [Thioacetamide results in increased expression of ACTA2 mRNA] (PMID 36343683)
- Edaravone inhibits the reaction [Corticosterone results in decreased expression of ADORA1 mRNA] (PMID 31344373)
- Edaravone inhibits the reaction [[Oxygen deficiency co-treated with Glucose deficiency] results in increased expression of BAX protein] (PMID 39326406)
- Edaravone inhibits the reaction [[Oxygen deficiency co-treated with Glucose deficiency] results in increased expression of CASP3 protein] (PMID 39326406)
- Edaravone inhibits the reaction [Thioacetamide results in increased expression of CCL2 mRNA] (PMID 36343683)
- Edaravone inhibits the reaction [Thioacetamide results in increased expression of CCR2 mRNA] (PMID 36343683)
- Edaravone inhibits the reaction [Thioacetamide results in increased expression of COL1A1 mRNA] (PMID 36343683)
- Edaravone inhibits the reaction [Corticosterone results in decreased expression of COMT mRNA] (PMID 31344373)
- Edaravone inhibits the reaction [Cisplatin results in decreased expression of EPHX2 protein] (PMID 26165641)
- Edaravone inhibits the reaction [Corticosterone results in decreased expression of FKBP5 mRNA] (PMID 31344373)
- Edaravone inhibits the reaction [Thioacetamide results in increased expression of IL1A mRNA] (PMID 36343683)
- Edaravone inhibits the reaction [Lipopolysaccharides results in increased expression of IL1B mRNA] (PMID 36343683)
- Edaravone inhibits the reaction [Lipopolysaccharides results in increased expression of IL1B protein] (PMID 36343683)
- Edaravone inhibits the reaction [[Oxygen deficiency co-treated with Glucose deficiency] results in increased expression of IL1B protein] (PMID 39326406)
- Edaravone inhibits the reaction [Thioacetamide results in increased expression of IL1B mRNA] (PMID 36343683)
- Edaravone inhibits the reaction [[Oxygen deficiency co-treated with Glucose deficiency] results in increased expression of IL6 protein] (PMID 39326406)
- Edaravone inhibits the reaction [Streptozocin results in decreased secretion of INS1 protein] (PMID 18291360)
- Edaravone inhibits the reaction [lipopolysaccharide, Escherichia coli O111 B4 results in increased expression of NOS2 mRNA] (PMID 18496239)
- Edaravone inhibits the reaction [lipopolysaccharide, Escherichia coli O111 B4 results in increased expression of NOS2 protein] (PMID 18496239)
- Edaravone inhibits the reaction [Lipopolysaccharides results in increased phosphorylation of RELA protein] (PMID 36343683)
- Edaravone inhibits the reaction [Corticosterone results in decreased expression of SLC6A15 mRNA] (PMID 31344373)
- Edaravone inhibits the reaction [[Oxygen deficiency co-treated with Glucose deficiency] results in increased expression of TNF protein] (PMID 39326406)
- Edaravone inhibits the reaction [Thioacetamide results in increased expression of TNF mRNA] (PMID 36343683)

Effects on cell and tissue processes:
- Edaravone inhibits the reaction [Corticosterone affects adult locomotory behavior] (PMID 31344373)
- Edaravone inhibits the reaction [Corticosterone affects eating behavior] (PMID 31344373)
- Edaravone affects glutathione metabolic process, in Brain (PMID 25422538)
- [Edaravone affects glutathione metabolic process] which results in increased abundance of Glutathione, in Brain (PMID 25422538)
- [bisphenol F affects heterocycle metabolic process] which results in increased abundance of Edaravone, in Liver (PMID 38685157)
- Edaravone inhibits the reaction [Cisplatin results in increased lipid oxidation], in Kidney (PMID 26165641)
- Edaravone inhibits the reaction [[Cisplatin results in increased lipid oxidation] which results in increased abundance of Thiobarbituric Acid Reactive Substances], in Kidney (PMID 26165641)
- Edaravone results in decreased lipid oxidation, in Brain (PMID 25422538)
- Edaravone inhibits the reaction [Streptozocin results in increased membrane lipid catabolic process], in Pancreas (PMID 18291360)
- [atractylenolide III co-treated with Edaravone] inhibits the reaction [[Oxygen deficiency co-treated with Glucose deficiency] results in increased negative regulation of superoxide dismutase activity], in Brain, Hippocampus, Neurons, Cell Line (PMID 39326406)
- Edaravone inhibits the reaction [SLC1A1 gene mutant form results in increased neuron death], in Retinal Ganglion Cells (PMID 28703795)
- Edaravone inhibits the reaction [[Oxygen deficiency co-treated with Glucose deficiency] results in increased positive regulation of apoptotic process], in Brain, Hippocampus, Neurons, Cell Line (PMID 39326406)
- Edaravone inhibits the reaction [[Oxygen deficiency co-treated with Glucose deficiency] results in increased positive regulation of lipid catabolic process], in Brain, Hippocampus, Neurons, Cell Line (PMID 39326406)
- Edaravone results in decreased positive regulation of nitric oxide biosynthetic process, in Brain (PMID 25422538)
- Edaravone results in decreased positive regulation of oxidative stress-induced neuron death, in Brain (PMID 25422538)
- Edaravone inhibits the reaction [Lipopolysaccharides results in increased positive regulation of reactive oxygen species biosynthetic process], in Macrophages, Peritoneal (PMID 36343683)
- Edaravone inhibits the reaction [[Oxygen deficiency co-treated with Glucose deficiency] results in increased positive regulation of reactive oxygen species biosynthetic process], in Brain, Hippocampus, Neurons, Cell Line (PMID 39326406)
